Automatic matches of the figure's words to Homo sapiens gene names (unchecked): EXTL3, MAPK1, MAPK3, MAPK11, MAPK12, MAPK13, MAPK14, MAPK8, MAPK9, MAPK10, EPHB2, CRK, AIMP2, GRAP2, AHSA1, POLDIP2

Caption: The proposed mechanism of RPR therapeutic effects on ischemic stroke. RPR alleviates ischemic stroke by down-regulating MAPK pathways; furthermore, the protective effect may be partly due to the anti-platelet function of its active compounds
Paper: Investigation into the Potential Mechanism of Radix Paeoniae Rubra Against Ischemic Stroke Based on Network Pharmacology. Tingyu Wen, et al. Nutrients. 2024 Dec;16(24). PMC11678013, F9
Pathway figure: Proposed mechanism of RPR therapeutic effects on ischemic stroke
